Caption: Interaction between QA and Nrf2 in depression. In chronic stress conditions, increased proinflammatory cytokines lead to microgliosis. Increased proinflammatory cytokines activate IDO (enzyme catalyzing first rate-limiting step of KP) and shift tryptophan metabolism from serotonin synthesis to KP in microglia. Elevated levels of QA further increases oxidative stress through NMDA agonistic activity and secondly might be through directly inhibiting nuclear translocation of Nrf2 and hence causes increased proteasome degradation of Nrf2 which ultimately led to decreased antioxidant levels and increased oxidative stress. QA also causes degeneration of astrocytes thus hampering protection and nutritional support to neurons. All this together lead to degeneration of 5HT neurons and decreased 5HT synthesis which results in depression. On the other hand mild oxidative stress stabilizes Nrf2 and increases Nrf2 transcribed antioxidant enzymes. IDO, indoleamine-2,3-dioxygenase; KP, kynurenine pathway; QA, quinolinic acid; KA, kynurenic acid; Nrf2, nuclear factor (erythroid-derived 2)-like 2; 5HT, serotonin.
Paper: Quinolinic Acid and Nuclear Factor Erythroid 2-Related Factor 2 in Depression: Role in Neuroprogression. Yashika Bansal, et al. Front Pharmacol. 2019;10:452. PMC6536572, F4
Pathway figure: Interaction between QA and Nrf2 in depression
